Text mining of the figure suggests these Homo sapiens genes: AHR, CD80, CD28, CD86, TAM, TDO2, CXCL1, CXCR1, ARG1, CCR5, CD4, CXCL12, CCR2, CCL2, CXCR4, MT-CO2, VEGFA, HMGB1, TLR4, TLR8, TLR9, TLR7, TLR3, MTOR

Caption: Multiple immunosuppressive mechanisms coexist in tumor microenvironment. A: PD-1regulates T-cell activation through binding to its ligand PD-L1. CTLA-4 can stop potentially autoreactive T cells at the initial stage of naive T-cell activation. B: Overexpression of DCs and TAMs or IDO and tryptophan 2,3‑dioxygenase (TDO2) in tumor leads to extracellular tryptophan depletion and tryptophan production, subsequently causing defective antigen presentation of DCs and Tregs activations and effector T cell function suppression. C: Upregulation of arginase 1 (ARG1) in tumor-associated macrophages (TAMs) and myeloid-derived suppressor cells (MDSCs) results in arginine the depletion, leading to MDSC-mediated immune suppression and impaired CD4+ T cell function. D: Chemokines CXCL1, CXCL12, CCL2, and CCL5 are secreted by the tumor then spread to the vasculature leading to the recruit and activity of immunosuppressive MDSCs, TAMs and Tregs through interacting with their receptors: CXCR1, CXCR4, CCR2 and CCR5. E: ATP is dephosphorylated to adenosine by CD39 and CD73. Extracellular adenosine interacts with their receptors A2AR and A2BR overexpressed on Tregs, DCs, and T cells to regulate immunosuppressive functions through boosting upregulation of CTLA-4, PD-1 and B7 proteins. F: COX2 is overexpressed on tumor cells TAMs and MDSCs to stimulate PGE2 production and then enhance the tumor proliferation and immunosuppressive function of TAMs and MDSCs. In addition, enhancing TGF-β production by MDSCs can inhibit the function of NKs. G: Secretion of the high-mobility-group box 1 (HMGB1) protein by dying tumor cells can stimulate the expression of CD80 and CD86 on DCs by binding to TLR4 overexpressed by DCs, which contributes to the differentiation if naïve and/or activated T cells into T helper 1 (Th1) and T helper 2 (Th2). H: Activation of PI3K-AKT-mTOR pathway is able to boost expression of immunosuppressive cytokines, chemokines, and checkpoint ligands and recruit regulatory immune cell subsets such as MDSCs and Tregs into tumor. RAS-RAF-MEK-ERK1/2 pathway plays a critical role in CD8 T cell activation, proliferation, and survival by regulating the production of IL-2. The activation of VEGF-A/VEGFR axis enhances PD-1 expression on CD8+ T cells leading to the exhaustion of anti-tumor immune cells. In addition, VEGF-A/VEGFR could enhance the pathway of PI3K-AKT-mTOR and RAS-RAF-MEK-ERK1/2.
Paper: Small molecules as theranostic agents in cancer immunology. Jindian Li, et al. Theranostics. 2019;9(25):7849-7871. PMC6831453, F1
Pathway figure: Multiple immunosuppressive mechanisms coexist in tumor microenvironment
